Organism: Pseudomonadaceae
Source: RegPrecise 3
Regulator type: Transcription factor
Regulation mode: repressor (activator)
Genomes: Azotobacter vinelandii AvOP (12 genes); Pseudomonas putida KT2440 (9 genes); Pseudomonas aeruginosa PAO1 (9 genes); Pseudomonas fluorescens Pf-5 (9 genes); Pseudomonas syringae pv. tomato str. DC3000 (9 genes); Pseudomonas stutzeri A1501 (12 genes); Pseudomonas entomophila L48 (9 genes); Pseudomonas mendocina ymp (9 genes)
Most common sites: ATGTAGT-(7)-ACAACAT, TTGTTGT-(7)-ACAAGAT, ATCTTGT-(7)-ACAACAA, ATGTTGT-(7)-ACTACAT, TCGTTGT-(8)-ACAAAAT, ATGTTGT-(7)-ACAACAT

Regulated gene orthologs, most conserved first:
- zwf (Glucose-6-phosphate 1-dehydrogenase (EC 1.1.1.49)): 8 of 8 genomes (Avin_27260, PP1022, PA3183, PFL_4610, PSPTO1300, PST_3497, PSEEN4405, Pmen_3143)
- eda (4-Hydroxy-2-oxoglutarate aldolase (EC 4.1.3.16) / 2-dehydro-3-deoxyphosphogluconate aldolase (EC 4.1.2.14)): 8 of 8 genomes (Avin_27250, PP1024, PA3181, PFL_4608, PSPTO1302, PST_3495, PSEEN4403, Pmen_3141)
- pgl (6-phosphogluconolactonase (EC 3.1.1.31), eukaryotic type): 8 of 8 genomes (Avin_15710, PP1023, PA3182, PFL_4609, PSPTO1301, PST_3496, PSEEN4404, Pmen_3142)
- hexR (Central carbohydrate metabolism transcription regulator HexR, RpiR family): 8 of 8 genomes (Avin_27270, PP_1021, PA3184, PFL_4611, PSPTO1299, PST_3498, PSEEN4406, Pmen_3144)
- edd (Phosphogluconate dehydratase (EC 4.2.1.12)): 7 of 8 genomes (PP1010, PA3194, PFL_4622, PSPTO1288, PST_2444, PSEEN4417, Pmen_1312)
- glk (Glucokinase (EC 2.7.1.2)): 7 of 8 genomes (PP1011, PA3193, PFL_4621, PSPTO1289, PST_2443, PSEEN4416, Pmen_1147)
- gltR (DNA-binding response regulator GltR, controls specific porins for the entry of glucose): 7 of 8 genomes (PP1012, PA3192, PFL_4620, PSPTO1290, PST_2442, PSEEN4415, Pmen_1148)
- gltS (Integral membrane sensor signal transduction histidine kinase (EC 2.7.13.3), glucose catabolism cluster): 7 of 8 genomes (PP1013, PA3191, PFL_4619, PSPTO1291, PST_2441, PSEEN4414, Pmen_1149)
- gapA (NAD-dependent glyceraldehyde-3-phosphate dehydrogenase (EC 1.2.1.12)): 6 of 8 genomes (PP1009, PA3195, PFL_4623, PSPTO1287, PSEEN4418, Pmen_1311)
- gapN (NADP-dependent glyceraldehyde-3-phosphate dehydrogenase (EC 1.2.1.9)): 2 of 8 genomes (Avin_27210, PST_3494)
- pykA (Pyruvate kinase): 1 of 8 genomes (Avin_27240)
- eno (Enolase): 1 of 8 genomes (Avin_27220)
- PST_3493 (Aldo/keto reductase): 1 of 8 genomes (PST_3493)

Regulog: HexR - Pseudomonadaceae
Biological process: Central carbohydrate metabolism
Effector: 2-keto-3-deoxy-6-phosphogluconate
Regulator family: RpiR
